Scgb3a1 (MGI:MGI:1915912)
GO-CAM causal activity model. Organism: Mus musculus.

Annotated activities:
- Scgb3a1 has no recorded molecular function [no data found: GO_REF:0000015]
- Scgb3a1 acts causally upstream of or within positive regulation of myoblast fusion [mutant phenotype: PMID 23844157]